Molybdopterin biosynthesis in Alcanivorax borkumensis (strain ATCC 700651 / DSM 11573 / NCIMB 13689 / SK2)

Class: Cofactor biosynthesis

Member: Cyclic pyranopterin monophosphate synthase, gene moaC (ABO_1277), UniProt Q0VQ23, EC 4.6.1.17
  (8S)-3',8-cyclo-7,8-dihydroguanosine 5'-triphosphate = cyclic pyranopterin phosphate + diphosphate [RHEA:49580]
  Evidence for the pathway: by sequence model
